L-leucine biosynthesis in Pseudomonas entomophila (strain DSM 28517 / CCUG 61470 / CECT 7985 / L48)

Class: Amino-acid biosynthesis

Sub-pathway: L-leucine from 3-methyl-2-oxobutanoate
Step 1 of 4: 2-isopropylmalate synthase, gene leuA (PSEEN4399), UniProt Q1I5K2, EC 2.3.3.13
  3-methyl-2-oxobutanoate + acetyl-CoA + H2O = (2S)-2-isopropylmalate + CoA + H(+) [RHEA:21524]
  Cofactors: Mg(2+)
  Location: Cytoplasm
  Evidence for the pathway: by sequence model
Step 2 of 4: 3-isopropylmalate dehydratase large subunit, gene leuC (PSEEN1650), UniProt Q1ICW0, EC 4.2.1.33
  (2R,3S)-3-isopropylmalate = (2S)-2-isopropylmalate [RHEA:32287]
  Cofactors: [4Fe-4S] cluster
  Function: Catalyzes the isomerization between 2-isopropylmalate and 3-isopropylmalate, via the formation of 2-isopropylmaleate.
  Evidence for the pathway: by sequence model
Step 2 of 4: 3-isopropylmalate dehydratase small subunit, gene leuD (PSEEN1651), UniProt Q1ICV9, EC 4.2.1.33
  (2R,3S)-3-isopropylmalate = (2S)-2-isopropylmalate [RHEA:32287]
  Evidence for the pathway: by sequence model
